EC 7.2.2.11: ABC-type Ni(2+) transporter

Other names: ABC-type nickel-transporter; nickel ABC transporter; nickel-transporting ATPase
Class: Translocases (EC 7.-.-.-) > Catalysing the translocation of inorganic cations (EC 7.2.-.-) > Linked to the hydrolysis of a nucleoside triphosphate (EC 7.2.2.-)
Reaction catalysed:
- Ni(2+)(out) + ATP + H2O = Ni(2+)(in) + ADP + phosphate + H(+)
Rhea reactions: Ni(2+)(out) + ATP + H2O = Ni(2+)(in) + ADP + phosphate + H(+) (RHEA:15557)
Comments:
- An ATP-binding cassette (ABC) type transporter, characterized by the presence of two similar ATP-binding domains/proteins and two integral membrane domains/proteins.
- A bacterial enzyme that interacts with an extracytoplasmic substrate binding protein and mediates the high affinity uptake of Ni(2+); the identity of the nickel species transported has not been conclusively established.
- Does not undergo phosphorylation during the transport process.
- Formerly EC 3.6.3.24.

Swiss-Prot proteins (51 in 26 organisms):
- Brucella abortus (strain 2308): nikD (Q2YL70), nikE (Q2YL69)
- Brucella abortus biovar 1 (strain 9-941): nikD (Q578S8), nikE (Q578S7)
- Brucella melitensis biotype 1 (strain ATCC 23456 / CCUG 17765 / NCTC 10094 / 16M): nikD (Q8YCN8), nikE (Q8YCN7)
- Brucella suis biovar 1 (strain 1330): nikD (Q8FVM9), nikE (Q8FVN0)
- Escherichia coli (strain K12): nikD (P33593), nikE (P33594)
- Escherichia coli (strain UTI89 / UPEC): nikD (Q1R5D9), nikE (Q1R5D8)
- Escherichia coli O157:H7: nikD (Q8X5U1), nikE (Q8X4L6)
- Escherichia coli O6:H1 (strain CFT073 / ATCC 700928 / UPEC): nikD (Q8FCN0), nikE (Q8FCM9)
- Escherichia coli O6:K15:H31 (strain 536 / UPEC): nikD (Q0TBX9), nikE (Q0TBX8)
- Pseudomonas putida (strain ATCC 47054 / DSM 6125 / CFBP 8728 / NCIMB 11950 / KT2440): nikD (Q88HL1), nikE (Q88HL0)
- Rhodobacter capsulatus (strain ATCC BAA-309 / NBRC 16581 / SB1003): nikO (D5AQY6)
- Rhodospirillum rubrum (strain ATCC 11170 / ATH 1.1.1 / DSM 467 / LMG 4362 / NCIMB 8255 / S1): nikD (Q2RS21), nikE (Q2RS22)
- Shigella boydii serotype 4 (strain Sb227): nikD (Q31VE7), nikE (Q31VE6)
- Shigella dysenteriae serotype 1 (strain Sd197): nikD (Q32AQ2), nikE (Q32AQ1)
- Shigella flexneri: nikD (Q83J78), nikE (Q83J77)
- Shigella flexneri serotype 5b (strain 8401): nikD (Q0SZJ4), nikE (Q0SZJ3)
- Shigella sonnei (strain Ss046): nikD (Q3YW49), nikE (Q3YW48)
- Staphylococcus aureus (strain COL): nikD (Q5HG40), nikE (Q5HG41)
- Staphylococcus aureus (strain MRSA252): nikD (Q6GH27), nikE (Q6GH28)
- Staphylococcus aureus (strain MSSA476): nikD (Q6G9I0), nikE (Q6G9I1)
- Staphylococcus aureus (strain MW2): nikD (Q8NWT5), nikE (Q8NWT6)
- Staphylococcus aureus (strain Mu50 / ATCC 700699): nikD (Q99UA2), nikE (Q99UA3)
- Staphylococcus aureus (strain N315): nikD (Q7A5Q8), nikE (Q7A5Q9)
- Staphylococcus aureus (strain NCTC 8325 / PS 47): nikD (Q2FYQ7), nikE (Q2FYQ8)
- Staphylococcus aureus (strain USA300): nikD (Q2FH57), nikE (Q2FH58)
- Staphylococcus aureus (strain bovine RF122 / ET3-1): nikD (Q2YXY9), nikE (Q2YXZ0)
